Reaction: 4-Aminobenzoate + 2-Amino-4-hydroxy-6-hydroxymethyl-7,8-dihydropteridine <-> H2O + Dihydropteroate (SABIO-RK)